GPCPD1 (glycerophosphocholine phosphodiesterase GDE1 homolog (S. cerevisiae))
Signalling relations curated in SPIKE. Organism: Homo sapiens.

- Upstream: MYC inhibits (-) GPCPD1 by transcription regulation. MYC putative target genes [Zeller 2006, PMID 17093053]